Pathway figure: Summary diagram illustrating how Dicer and miR-183 control cell proliferation and survival partially through ItgA3 signaling pathway in the developing otic vesicle
Paper: The miR-183/ItgA3 axis is a key regulator of prosensory area during early inner ear development. Priscilla Van den Ackerveken, et al. Cell Death Differ. 2017 Dec;24(12):2054-2065. PMC5686344, F7
Text mining of the figure suggests these Homo sapiens genes: ITGA3, DICER1, SOX2, TP53
